Text mining of the figure suggests these Homo sapiens genes: BMP7, HGF, KLF15, SMAD2, SMAD3, MTOR
Text mining of the figure suggests these Mus musculus genes: Bmp7, Hgf, Klf15, Smad2, Smad3, Mtor

Caption: In response to renal injury, resident renal cells and infiltrating immune cells produce a number of factors that initiate the processes of renal fibrosis, including TGF-β and ROS. These factors act in concert with various reinforcing factors, such as the sustained activation of receptor tyrosine kinases (RTKs), to activate signal transduction intermediates that drive ECM accumulation and renal fibrosis by multiple means, involving: the formation of fibroblasts with a synthetic phenotype (myofibroblasts) from resident fibroblasts or via the processes of epithelial-to-mesenchymal transition (EMT) or endothelial-to-mesenchymal transition (EndMT), cell death, and the production of pro-inflammatory or profibrotic cytokines (including TGF-β) that feedback to perpetuate the inflammatory and fibrotic cycle. Recent studies have defined a number of endogenous molecules that dampen the fibrotic process by targeting either the reinforcing factors or signaling intermediates. See text for additional details.
Paper: Inflammation and renal fibrosis: recent developments on key signaling molecules as potential therapeutic targets. Wenshan Lv, et al. Eur J Pharmacol. 2018 Feb 5;820:65-76. PMC6733417, F2
Pathway figure: Inflammation and renal fibrosis: recent developments on key signaling molecules as potential therapeutic targets
